Possible Homo sapiens genes, matched automatically to the figure's text: VDR, RXRB, RXRG, RXRA

Caption: Vitamin D signaling pathway: 1,25-hydroxyvitamin D (1,25(OH)2D3), also known as calcitriol, binds to the vitamin D receptor (VDR) and promotes its heterodimerization with the retinoid X receptor (RXR). The activated VDR/RXR heterodimer then recruits coregulator complexes and binds to the vitamin D response elements (VDRE) in the promoters of a large number of genes involved in fundamental processes, including cell survival and immune response to injury, thus modulating their transcription and subsequent effects in a ligand-dependent manner.
Paper: Vitamin D Deficiency and the Risk of Cerebrovascular Disease. Hyun Ah Kim, et al. Antioxidants (Basel). 2020 Apr;9(4):327. PMC7222411, F1
Pathway figure: Vitamin D signaling pathway: 1,25-hydroxyvitamin D (1,25(OH)2D3), also known as calcitriol, binds to the vitamin D receptor (VDR) and promotes its heterodimerization with the retinoid X receptor (RXR)
